# ccpA regulon

Organism: Bacillus subtilis subsp. subtilis str. 168
Source: Abasy Atlas

Activated targets (13):
- pta (BSU37660), phosphotransacetylase: weak evidence
- leuD (BSU28250), 3-isopropylmalate dehydratase small subunit: weak evidence
- leuB (BSU28270), 3-isopropylmalate dehydrogenase: weak evidence
- leuC (BSU28260), 3-isopropylmalate dehydratase large subunit: weak evidence
- leuA (BSU28280), 2-isopropylmalate synthase: weak evidence
- opuE (BSU06660), osmoregulated proline transporter: weak evidence
- degS (BSU35500), signal transduction histidine-protein kinase/phosphatase DegS: weak evidence
- degU (BSU35490), transcriptional regulatory protein DegU: weak evidence
- serA (BSU23070), D-3-phosphoglycerate dehydrogenase: weak evidence
- ackA (BSU29470), acetate kinase: weak evidence
- ilvH (BSU28300), acetolactate synthase small subunit: weak evidence
- ilvC (BSU28290), ketol-acid reductoisomerase: weak evidence
- ilvB (BSU28310), acetolactate synthase large subunit: weak evidence

Repressed targets (262):
- fadR (BSU28550), fatty acid metabolism regulator protein: weak evidence
- prpD (BSU24130), 2-methylcitrate dehydratase: weak evidence
- kduI (BSU22130), 4-deoxy-l-threo-5-hexosulose-uronate ketol-isomerase: weak evidence
- prpB (BSU24120), methylisocitrate lyase: weak evidence
- scoB (BSU38980), succinyl-CoA:3-ketoacid coenzyme A transferase subunit B: weak evidence
- scoA (BSU38990), succinyl-CoA:3-ketoacid coenzyme A transferase subunit A: weak evidence
- citZ (BSU29140), citrate synthase 2: weak evidence
- csbX (BSU27760), alpha-ketoglutarate permease: weak evidence
- fadA (BSU32830), acetyl-CoA C-acyltransferase: weak evidence
- rhaA (BSU31180), L-rhamnose isomerase: weak evidence
- fadE (BSU32820), acyl-CoA dehydrogenase: weak evidence
- rhaB (BSU31200), rhamnulokinase: weak evidence
- rhaM (BSU31190), L-rhamnose mutarotase: weak evidence
- icd (BSU29130), isocitrate dehydrogenase: weak evidence
- fadN (BSU32840), enoyl-CoA hydratase: weak evidence
- ctaF (BSU14920), cytochrome c oxidase subunit 4B: weak evidence
- ctaG (BSU14930), cytochrome c oxidase assembly factor CtaG: weak evidence
- ctaD (BSU14900), cytochrome c oxidase subunit 1: weak evidence
- ctaE (BSU14910), cytochrome c oxidase subunit 3: weak evidence
- yulB (BSU31210), DeoR family transcriptional regulator: weak evidence
- ctaC (BSU14890), cytochrome c oxidase subunit 2: weak evidence
- sspH (BSU08110), small acid-soluble spore protein H: weak evidence
- ganB (BSU34120), arabinogalactan endo-1,4-beta-galactosidase: weak evidence
- ganA (BSU34130), arabinogalactan type I oligomer exo-hydrolase: weak evidence
- nagB (BSU35020), glucosamine-6-phosphate isomerase: weak evidence
- nagA (BSU35010), N-acetylglucosamine-6-phosphate deacetylase: weak evidence
- resB (BSU23140), cytochrome c biogenesis protein ResB: weak evidence
- resC (BSU23130), cytochrome c biogenesis protein ResC: weak evidence
- resA (BSU23150), thiol-disulfide oxidoreductase ResA: weak evidence
- odhA (BSU19370), 2-oxoglutarate dehydrogenase (E1 subunit): weak evidence
- resD (BSU23120), transcriptional regulatory protein ResD: weak evidence
- odhB (BSU19360), dihydrolipoyllysine-residue succinyltransferase component of 2-oxoglutarate dehydrogenase complex: weak evidence
- rbsA (BSU35940), ribose import ATP-binding protein RbsA: weak evidence
- phrC (BSU03780), phosphatase RapC inhibitor: weak evidence
- rbsC (BSU35950), ribose transport system permease RbsC: weak evidence
- rbsB (BSU35960), D-ribose-binding protein: weak evidence
- phrF (BSU37470), phosphatase RapF inhibitor: weak evidence
- rbsD (BSU35930), D-ribose pyranase: weak evidence
- phrE (BSU25840), phosphatase RapE inhibitor: weak evidence
- kduD (BSU22140), 2-dehydro-3-deoxy-D-gluconate 5-dehydrogenase: weak evidence
- ctaB2 (BSU14880), protoheme IX farnesyltransferase 2: weak evidence
- acuC (BSU29710), acetoin utilization protein AcuC: weak evidence
- acuB (BSU29700), acetoin utilization protein AcuB: weak evidence
- acuA (BSU29690), acetoin utilization protein AcuA: weak evidence
- rocG (BSU37790), catabolic NAD-specific glutamate dehydrogenase RocG: weak evidence
- glvR (BSU08190), transcriptional activator of the Mal operon: weak evidence
- araP (BSU28740), L-arabinose transport system permease protein AraP: weak evidence
- araQ (BSU28730), L-arabinose transport system permease protein AraQ: weak evidence
- fadB (BSU28540), enoyl-CoA hydratase: weak evidence
- yttP (BSU29630), TetR family transcriptional regulator: weak evidence
- araB (BSU28790), ribulokinase: weak evidence
- glvA (BSU08180), 6-phospho-alpha-glucosidase: weak evidence
- araA (BSU28800), L-arabinose isomerase: weak evidence
- araD (BSU28780), L-ribulose-5-phosphate 4-epimerase: weak evidence
- araE (BSU33960), arabinose-proton symporter: weak evidence
- crh (BSU34740), HPr-like protein Crh: weak evidence
- yxjF (BSU38970), oxidoreductase: weak evidence
- araN (BSU28750), arabinose-binding protein: weak evidence
- araL (BSU28770), arabinose operon protein AraL: weak evidence
- citM (BSU07610), Mg(2+)/citrate complex secondary transporter: weak evidence
- mdh (BSU29120), malate dehydrogenase: weak evidence
- ynaJ (BSU17570), H+-xyloside symporter: weak evidence
- rhgT (BSU07020), rhamnogalacturonan acetylesterase RhgT: weak evidence
- mmgD (BSU24140), 2-methylcitrate synthase: weak evidence
- mmgC (BSU24150), acyl-CoA dehydrogenase: weak evidence
- mmgB (BSU24160), 3-hydroxybutyryl-CoA dehydrogenase: weak evidence
- mmgA (BSU24170), acetyl-CoA acetyltransferase: weak evidence
- gmuD (BSU05840), 6-phospho-beta-glucosidase GmuD: weak evidence
- melA (BSU30300), alpha-galactosidase: weak evidence
- uxuA (BSU12340), mannonate dehydratase: weak evidence
- nupC (BSU39410), pyrimidine nucleoside transport protein: weak evidence
- yqkJ (BSU23550), catabolic NAD-dependent malic enzyme (conversion of malate into pyruvate): weak evidence
- sigB (BSU04730), RNA polymerase sigma-B factor: weak evidence
- yxiE (BSU39250), universal stress protein YxiE: weak evidence
- punA (BSU23490), purine nucleoside phosphorylase: weak evidence
- levD (BSU27070), PTS system fructose transporter subunit IIA: weak evidence
- sigL (BSU34200), RNA polymerase sigma-54 factor: weak evidence
- yvnA (BSU35050), HTH-type transcriptional regulator YvnA: weak evidence
- whiA (BSU34750), sporulation transcription regulator WhiA: weak evidence
- pel (BSU07560), pectate lyase: weak evidence
- tyrS1 (BSU29670), tyrosyl-tRNA synthetase: weak evidence
- smf (BSU16110), DNA processing Smf single strand binding protein: weak evidence
- cydB (BSU38750), cytochrome d ubiquinol oxidase subunit 2: weak evidence
- cydC (BSU38740), ATP-binding/permease protein CydC: weak evidence
- cydD (BSU38730), ATP-binding/permease protein CydD: weak evidence
- yesO (BSU06970), ABC transporter substrate-binding protein: weak evidence
- bglH (BSU39260), aryl-phospho-beta-d-glucosidase BglH: weak evidence
- manR (BSU12000), transcriptional regulator ManR: weak evidence
- yesL (BSU06940), hypothetical protein: weak evidence
- egsA (BSU28760), sn-glycerol-1-phosphate dehydrogenase [NAD+] (catabolic): weak evidence
- acoL (BSU08090), dihydrolipoyl dehydrogenase: weak evidence
- uxuB (BSU12350), fructuronate reductase: weak evidence
- acoA (BSU08060), acetoin:2,6-dichlorophenolindophenol oxidoreductase subunit alpha: weak evidence
- acoC (BSU08080), dihydrolipoyllysine-residue acetyltransferase component of acetoin cleaving system: weak evidence
- acoB (BSU08070), acetoin:2,6-dichlorophenolindophenol oxidoreductase subunit beta: weak evidence
- ganP (BSU34150), arabinogalactan oligomer transport system permease protein GanP: weak evidence
- xynB (BSU17580), beta-xylosidase: weak evidence
- ganQ (BSU34140), arabinogalactan oligomer transport system permease protein GanQ: weak evidence
- yesZ (BSU07080), beta-galactosidase YesZ: weak evidence
- yesY (BSU07070), rhamnogalacturonan acetylesterase YesY: weak evidence
- yesX (BSU07060), rhamnogalacturonan exolyase YesX: weak evidence
- yesW (BSU07050), rhamnogalacturonan endolyase YesW: weak evidence
- yesV (BSU07040), hypothetical protein: weak evidence
- yesU (BSU07030), hypothetical protein: weak evidence
- acoR (BSU08100), acetoin dehydrogenase operon transcriptional activator AcoR: weak evidence
- yesS (BSU07010), AraC family transcriptional regulator: weak evidence
- BSU_29679: weak evidence
- yesQ (BSU06990), ABC transporter permease: weak evidence
- yesP (BSU06980), ABC transporter permease: weak evidence
- etfA (BSU28520), electron transfer flavoprotein subunit alpha: weak evidence
- wprA (BSU10770), cell wall-associated protease: weak evidence
- etfB (BSU28530), electron transfer flavoprotein subunit beta: weak evidence
- hutU (BSU39360), urocanate hydratase: weak evidence
- yopL (BSU20850), hypothetical protein: weak evidence
- yozM (BSU18960), prophage-derived-like protein YozM: weak evidence
- ykzF (BSU14120), hypothetical protein: weak evidence
- hutP (BSU39340), anti-terminator HutP: weak evidence
- bofC (BSU27750), general stress protein BofC: weak evidence
- pdp (BSU39400), pyrimidine-nucleoside phosphorylase: weak evidence
- hutM (BSU39390), histidine permease: weak evidence
- ylbP (BSU15100), N-acetyltransferase YlbP: weak evidence
- drm (BSU23500), phosphopentomutase: weak evidence
- hutH (BSU39350), histidine ammonia-lyase: weak evidence
- hutG (BSU39380), formimidoylglutamase: weak evidence
- cycB (BSU34160), cyclodextrin-binding protein: weak evidence
- mgfK (BSU34760), gluconeogenesis morphogenetic factor (UDP-sugar binding): weak evidence
- abnA (BSU28810), arabinan-endo 1,5-alpha-L-arabinase: weak evidence
- sucD (BSU16100), succinyl-CoA ligase [ADP-forming] subunit alpha: weak evidence
- ykuK (BSU14110), hypothetical protein: weak evidence
- ykuJ (BSU14100), hypothetical protein: weak evidence
- ywdA (BSU38030), hypothetical protein: weak evidence
- ykuM (BSU14140), transcriptional repressor of citB and citZ: weak evidence
- ykuL (BSU14130), CBS domain-containing protein YkuL: weak evidence
- yesM (BSU06950), sensor histidine kinase: weak evidence
- abf2 (BSU28510), exo-alpha-L-arabinofuranosidase: weak evidence
- citB (BSU18000), aconitate hydratase: weak evidence
- deoC (BSU39420), deoxyribose-phosphate aldolase: weak evidence
- bglS (BSU39070), beta-glucanase: weak evidence
- ykuD (BSU14040), L,D-transpeptidase YkuD: weak evidence
- gntK (BSU40060), gluconokinase: weak evidence
- sacA (BSU38040), sucrose-6-phosphate hydrolase: weak evidence
- sacC (BSU27030), levanase: weak evidence
- iolE (BSU39720), inosose dehydratase: weak evidence
- cydA (BSU38760), cytochrome d ubiquinol oxidase subunit 1: weak evidence
- yqxJ (BSU25880), hypothetical protein: weak evidence
- yqxI (BSU25890), hypothetical protein: weak evidence
- iolD (BSU39730), 3D-(3,5/4)-trihydroxycyclohexane-1,2-dione hydrolase: weak evidence
- gntZ (BSU40080), 6-phosphogluconate dehydrogenase: weak evidence
- iolF (BSU39710), minor myo-inositol transporter IolF: weak evidence
- iolG (BSU39700), inositol 2-dehydrogenase/D-chiro-inositol 3-dehydrogenase: weak evidence
- kdgA (BSU22100), KHG/KDPG aldolase: weak evidence
- iolA (BSU39760), methylmalonate-semialdehyde dehydrogenase: weak evidence
- iolB (BSU39750), 5-deoxy-glucuronate isomerase: weak evidence
- iolC (BSU39740), 5-dehydro-2-deoxygluconokinase: weak evidence
- gntR (BSU40050), gluconate operon transcriptional repressor: weak evidence
- gntP (BSU40070), gluconate permease: weak evidence
- iolH (BSU39690), myo-inositol catabolism protein IolH: weak evidence
- iolI (BSU39680), inosose isomerase: weak evidence
- iolJ (BSU39670), 6-phospho-5-dehydro-2-deoxy-D-gluconate aldolase: weak evidence
- sacP (BSU38050), PTS system sucrose-specific EIIBC component: weak evidence
- phoP (BSU29110), alkaline phosphatase synthesis transcriptional regulatory protein PhoP: weak evidence
- rbsR (BSU35910), ribose operon repressor: weak evidence
- phoR (BSU29100), alkaline phosphatase synthesis sensor protein PhoR: weak evidence
- qcrB (BSU22550), menaquinol-cytochrome c reductase cytochrome b subunit: weak evidence
- treA (BSU07810), trehalose-6-phosphate hydrolase: weak evidence
- yxkF (BSU38820), hypothetical protein: weak evidence
- yxjC (BSU39000), transporter: weak evidence
- malP (BSU08200), PTS maltose transporter subunit IIBC: weak evidence
- yjmC (BSU12320), oxidoreductase: weak evidence
- dctA (BSU04470), C4-dicarboxylate transport protein: weak evidence
- xylA (BSU17600), xylose isomerase: weak evidence
- treP (BSU07800), PTS system trehalose-specific EIIBC component: weak evidence
- yobO (BSU19030), phage-related protein YobO: weak evidence
- xylB (BSU17610), xylulose kinase: weak evidence
- rapF (BSU37460), response regulator aspartate phosphatase F: weak evidence
- bglP (BSU39270), PTS system beta-glucoside-specific EIIBCA component: weak evidence
- yflN (BSU07620), hypothetical protein: weak evidence
- amyD (BSU30280), ABC transporter permease: weak evidence
- yuxG (BSU31220), oxidoreductase: weak evidence
- mleN (BSU23560), malate-2H(+)/Na(+)-lactate antiporter: weak evidence
- yvmB (BSU35080), HTH-type transcriptional regulator YvmB: weak evidence
- ypiF (BSU22570), hypothetical protein: weak evidence
- yvmA (BSU35090), MFS transporter: weak evidence
- rsbS (BSU04680), RsbT antagonist protein RsbS: weak evidence
- abn2 (BSU39330), arabinan endo-1,5-alpha-L-arabinosidase ([Ca(2+)-dependent]: weak evidence
- cccA (BSU25190), cytochrome c-550: weak evidence
- rsbW (BSU04720), serine-protein kinase RsbW: weak evidence
- rsbV (BSU04710), anti-sigma-B factor antagonist: weak evidence
- rsbU (BSU04700), phosphoserine phosphatase RsbU: weak evidence
- rsbT (BSU04690), serine/threonine protein kinase: weak evidence
- levE (BSU27060), PTS system fructose-specific transporter subunit IIB: weak evidence
- rsbX (BSU04740), phosphoserine phosphatase RsbX: weak evidence
- exuT (BSU12360), hexuronate transporter: weak evidence
- yvoA (BSU35030), HTH-type transcriptional repressor YvoA: weak evidence
- new_1056384_1056537: weak evidence
- exuR (BSU12370), LacI family transcriptional regulator: weak evidence
- yjmD (BSU12330), zinc-type alcohol dehydrogenase: weak evidence
- ysfE (BSU28700), hypothetical protein: weak evidence
- yjmB (BSU12310), putative Na+:altronate/mannonate symporter: weak evidence
- rbsK (BSU35920), ribokinase: weak evidence
- msmX (BSU38810), maltodextrin import ATP-binding protein MsmX: weak evidence
- amyC (BSU30290), ABC transporter permease: weak evidence
- msmE (BSU30270), sugar ABC transporter substrate-binding protein: weak evidence
- abfA (BSU28720), alpha-L-arabinofuranosidase: weak evidence
- galT (BSU38190), galactose-1-phosphate uridylyltransferase: weak evidence
- qcrC (BSU22540), menaquinol-cytochrome c reductase cytochrome b/c subunit: weak evidence
- qcrA (BSU22560), menaquinol-cytochrome c reductase iron-sulfur subunit: weak evidence
- licA (BSU38570), PTS system lichenan transporter subunit IIA: weak evidence
- licB (BSU38590), PTS system lichenan transporter subunit IIB: weak evidence
- licC (BSU38580), PTS system lichenan transporter subunit IIC: weak evidence
- yfkN (BSU07840), nucleotide phosphoesterase: weak evidence
- gmuC (BSU05830), PTS system oligo-beta-mannoside transporter subunit IIC: weak evidence
- gmuB (BSU05810), PTS system oligo-beta-mannoside transporter subunit IIB: weak evidence
- gmuA (BSU05820), PTS system oligo-beta-mannoside transporter subunit IIA: weak evidence
- msmR (BSU30260), LacI family transcriptional regulator: weak evidence
- gmuG (BSU05880), mannan endo-1,4-beta-mannosidase: weak evidence
- gmuF (BSU05870), mannose-6-phosphate isomerase GmuF: weak evidence
- gmuE (BSU05860), fructokinase: weak evidence
- lrgB (BSU28900), hypothetical protein: weak evidence
- rapC (BSU03770), response regulator aspartate phosphatase C: weak evidence
- hutI (BSU39370), imidazolonepropionase: weak evidence
- rapA (BSU12430), response regulator aspartate phosphatase A: weak evidence
- rapG (BSU40300), response regulator aspartate phosphatase G: weak evidence
- lrgA (BSU28910), pyruvate uptake system subunit A: weak evidence
- galK (BSU38200), galactokinase: weak evidence
- licH (BSU38560), 6-phospho-beta-glucosidase: weak evidence
- phrA (BSU12440), phosphatase RapA inhibitor: weak evidence
- gmuR (BSU05850), GntR family transcriptional regulator: weak evidence
- kdgT (BSU22090), 2-keto-3-deoxygluconate permease: weak evidence
- mtlR (BSU04160), transcriptional regulator MtlR: weak evidence
- cimH (BSU38770), citrate/malate transporter: weak evidence
- kdgR (BSU22120), LacI family transcriptional regulator: weak evidence
- phrG (BSU40310), phosphatase RapG inhibitor: weak evidence
- yvcI (BSU34780), Nudix hydrolase YvcI: weak evidence
- yvcJ (BSU34770), UPF0042 nucleotide-binding protein YvcJ: weak evidence
- yvcN (BSU34730), acetyltransferase YvcN: weak evidence
- kdgK (BSU22110), 2-dehydro-3-deoxygluconokinase: weak evidence
- resE (BSU23110), sensor histidine kinase: weak evidence
- treR (BSU07820), trehalose operon transcriptional repressor: weak evidence
- rsbRA (BSU04670), RsbT co-antagonist protein RsbRA: weak evidence
- acsA (BSU29680), acetyl-coenzyme A synthetase: weak evidence
- yesN (BSU06960), transcriptional regulator: weak evidence
- glpT (BSU02140), glycerol-3-phosphate transporter: weak evidence
- uxaA (BSU12390), altronate dehydratase: weak evidence
- glpQ (BSU02130), glycerophosphoryl diester phosphodiesterase: weak evidence
- yesR (BSU07000), rhamnogalacturonyl hydrolase: weak evidence
- lcfA (BSU28560), long-chain-fatty-acid--CoA ligase: weak evidence
- cstA (BSU28710), carbon starvation protein A homolog: weak evidence
- yhaR (BSU09880), enoyl-CoA hydratase/isomerase YhaR: weak evidence
- glpD (BSU09300), aerobic glycerol-3-phosphate dehydrogenase: weak evidence
- sucC (BSU16090), succinyl-CoA ligase [ADP-forming] subunit beta: weak evidence
- glpF (BSU09280), glycerol uptake facilitator protein: weak evidence
- yneN (BSU18010), thioredoxin: weak evidence
- cwlS (BSU19410), D-gamma-glutamyl-meso-diaminopimelic acid endopeptidase CwlS: weak evidence
- amyE (BSU03040), alpha-amylase: weak evidence
- topA (BSU16120), DNA topoisomerase 1: weak evidence
- uxaB (BSU12380), altronate oxidoreductase: weak evidence
- uxaC (BSU12300), uronate isomerase: weak evidence
- levG (BSU27040), PTS system fructose transporter subunit IID: weak evidence
- levF (BSU27050), PTS system fructose transporter subunit IIC: weak evidence
- glpK (BSU09290), glycerol kinase: weak evidence
- lcfB (BSU10270), long-chain fatty-acid-CoA ligase (degradative): weak evidence

Targets with no stated sign (1):
- yslB (BSU28460), hypothetical protein: weak evidence

Regulator gene: BSU29740, transcriptional regulator of catabolite repression (Lacl family)
